HMBS (Homo sapiens): relations recorded in Comparative Toxicogenomics Database
This database curates links between chemicals and genes. Its gene-to-gene pairs are inferred by rule, often only because both genes are linked to the same chemical, so the cited papers may not show a direct effect.

HMBS has its expression controlled by COMT [PMID 24141029]; INS [PMID 28628672].
HMBS has its state changed by OGA.
HMBS is affected by 2-palmitoylglycerol [PMID 37199045]; 3-isobutyl-1-methyl-7H-xanthine [PMID 28628672]; 4,4'-sulfonyldiphenol [PMID 28628672]; 5-aza-2'-deoxycytidine [PMID 23973255]; Arsenic Trioxide [PMID 25258189]; CGP 52608 [PMID 28238834]; Chebulinic acid [PMID 14769215]; Copper [PMID 19888908]; FR900359 [PMID 37730182]; N-acetyl-L-cysteine [PMID 10656287]; Resveratrol [PMID 23557933]; S-Adenosyl-L-methionine [PMID 24141029]; S-adenosyl-L-homocysteine [PMID 24141029]; Selenium [PMID 19244175]; Tellimagrandin I [PMID 14757314]; aclacinomycin A [PMID 10656287]; acrolein [PMID 32699268]; all-trans-retinoic acid [PMID 33167477]; alpha-pinene [PMID 32699268]; aristolochic acid A [PMID 33212167]; benzene-1,2,4-triol [PMID 21414390]; benzo[a]pyrene [PMID 20064835]; butyric acid [PMID 10656287, 14757314]; cadmium atom [PMID 35301059]; carbamazepine [PMID 6132132].
HMBS is affected by catechol [PMID 23022512, 24141029, 28552822]; clothianidin [PMID 31626844]; cobalt dichloride [PMID 19376846]; copper(II) sulfate [PMID 19549813]; dexamethasone [PMID 28628672]; diazinon [PMID 22964155]; diethylstilbestrol [PMID 36621641]; enzyme inhibitor [PMID 23301498]; ethyl methanesulfonate [PMID 23649840]; gallic acid [PMID 34408198]; hemin [PMID 21414390, 23973255, 24141029, 28552822]; hydroquinone [PMID 21414390, 23973255]; indometacin [PMID 28628672]; ivermectin [PMID 32959892]; lead(II) chloride [PMID 10416826]; methyl methanesulfonate [PMID 23649840]; nickel atom [PMID 24768652, 25583101]; ozone [PMID 32699268]; paracetamol [PMID 25704631]; phenol [PMID 21414390, 23973255]; pyrrolidine dithiocarbamate [PMID 10656287]; quercetin [PMID 10656287]; tamoxifen [PMID 15849065]; testosterone [PMID 33359661]; trichostatin A [PMID 28542535].
HMBS is affected by urethane [PMID 28818685]; volatile organic compound [PMID 32699268].
HMBS is in a complex with RORA.